EC 2.7.1.157: N-acetylgalactosamine kinase (BRENDA)
Reaction: ATP + N-acetyl-alpha-D-galactosamine = ADP + N-acetyl-alpha-D-galactosamine 1-phosphate
Class: Transferases > Transferring phosphorus-containing groups > Phosphotransferases with an alcohol group as acceptor
Synonyms: GALK2, GalNAc kinase, GalNAcK, GK2, More, N-acetylgalactosamine (GalNAc)-1-phosphate kinase
BRENDA pathways: degradation of hexoses
KEGG pathways: Amino sugar and nucleotide sugar metabolism; Galactose metabolism
MetaCyc pathways: D-galactose degradation I (Leloir pathway); D-galactose detoxification; stachyose degradation

Protein in Homo sapiens: studied in [Pastuszak 1996a, Pastuszak 1996b, Thoden 2005, Stockbridge 2009]; recombinant [Bourgeaux 2005]; GALK2 (Q01415) (GALK2 (Q01415): isoform GALK2) [Agnew 2009]; GALK2 (Q01415) (isoform GALK2) [Kristiansson 2012]
Reaction and mechanism in Homo sapiens: ATP + N-acetyl-alpha-D-galactosamine = ADP + N-acetyl-alpha-D-galactosamine 1-phosphate (ATP hydrolysis and methanolysis reaction pathways, overview) [Stockbridge 2009]; ATP + N-acetyl-alpha-D-galactosamine = ADP + N-acetyl-alpha-D-galactosamine 1-phosphate (ordered ternary complex reaction mechanism, in which ATP binds first, overview. Ionizable residues play a role in substrate binding and catalysis) [Agnew 2009]
Natural substrates and products in Homo sapiens: ATP + N-acetyl-alpha-D-galactosamine -> ADP + N-acetyl-alpha-D-galactosamine 1-phosphate (the enzyme is involved in a salvage pathway for reutilization of free GalNAc derived from the degradation of complex carbohydrates) [Thoden 2005]; ATP + N-acetyl-D-galactosamine -> ADP + N-acetyl-alpha-D-galactosamine 1-phosphate [Stockbridge 2009, Agnew 2009]
Substrates and products in Homo sapiens: ATP + N-acetyl-alpha-D-galactosamine -> ADP + N-acetyl-alpha-D-galactosamine 1-phosphate [Pastuszak 1996a, Pastuszak 1996b, Thoden 2005, Agnew 2009, Kristiansson 2012]; ATP + D-galactose -> ADP + D-galactose 1-phosphate (phosphorylation of galactose at millimolar concentrations) [Pastuszak 1996b]; ATP + N-acetyl-D-galactosamine -> ADP + N-acetyl-alpha-D-galactosamine 1-phosphate [Bourgeaux 2005]; ordered ternary complex mechanism in which ATP is the first substrate to bind [Agnew 2009]; ATP + N-acetyl-alpha-D-glucosamine -> ADP + N-acetyl-alpha-D-glucosamine 1-phosphate [Kristiansson 2012]; ATP + N-acetyl-alpha-D-mannosamine -> ADP + N-acetyl-alpha-D-mannosamine 1-phosphate [Kristiansson 2012]
Cofactors in Homo sapiens: ATP (addition of Mg2+ leads to partly compensating changes in DELTAH and TDELTAS, accelerating the nonenzymatic methanolysis of ATP 11fold. ATP hydrolysis and methanolysis reaction pathways, overview) [Stockbridge 2009]; ATP [Agnew 2009]
Metals and ions in Homo sapiens: Mg2+ (addition of Mg2+ leads to partly compensating changes in DELTAH and TDELTAS, accelerating the nonenzymatic methanolysis of ATP 11fold) [Stockbridge 2009]; Mg2+ [Agnew 2009]
Inhibitors (-) in Homo sapiens: alpha-methylgalactopyranoside (uncompetitive inhibition with respect to ATP; uncompetitive with respect to ATP, poor inhibitor) [Agnew 2009]; N-acetyl-D-galactosamine (substrate inhibition) [Agnew 2009]; N-acetylgalactosamine (substrate inhibition) [Agnew 2009]
Ki in Homo sapiens: 13 mM for N-acetylgalactosamine (pH 8.0, 37°C) [Agnew 2009]
KM in Homo sapiens: 0.5 mM for galactose [Pastuszak 1996b]; enzyme kinetics and thermodynamics, detailed overview [Stockbridge 2009]; 0.093 mM for ATP (pH 7.0, 25°C) [Stockbridge 2009]; 0.12 mM for N-acetyl-D-galactosamine (pH 7.0, 25°C) [Stockbridge 2009]; 0.014 mM for ATP (recombinant enzyme) [Agnew 2009]; 0.014 mM for ATP (pH 8.0, 37°C) [Agnew 2009]; 0.04 mM for N-acetyl-D-galactosamine (recombinant enzyme) [Agnew 2009]; 0.04 mM for N-acetyl-alpha-D-galactosamine (pH 8.0, 37°C) [Agnew 2009]; 0.006 mM for ATP (mutant F444A, 37°C, pH 7.5, cosubstrate N-acetyl-alpha-D-galactosamine) [Kristiansson 2012]; 0.009 mM for ATP (mutant F444R, 37°C, pH 7.5, cosubstrate N-acetyl-alpha-D-galactosamine) [Kristiansson 2012]; 0.009 mM for ATP (wild-type, 37°C, pH 7.5, cosubstrate N-acetyl-alpha-D-glucosamine) [Kristiansson 2012]; 0.011 mM for ATP (mutant F444H, 37°C, pH 7.5, cosubstrate N-acetyl-alpha-D-galactosamine) [Kristiansson 2012]; 0.013 mM for ATP (mutant F444H, 37°C, pH 7.5, cosubstrate N-acetyl-alpha-D-glucosamine) [Kristiansson 2012]; 0.013 mM for ATP (mutant F444S, 37°C, pH 7.5, cosubstrate N-acetyl-alpha-D-glucosamine) [Kristiansson 2012]; 0.015 mM for ATP (mutant F444K, 37°C, pH 7.5, cosubstrate N-acetyl-alpha-D-galactosamine) [Kristiansson 2012]; 0.015 mM for ATP (mutant F444K, 37°C, pH 7.5, cosubstrate N-acetyl-alpha-D-glucosamine) [Kristiansson 2012]; 0.015 mM for ATP (mutant F444R, 37°C, pH 7.5, cosubstrate N-acetyl-alpha-D-glucosamine) [Kristiansson 2012]; 0.017 mM for ATP (mutant F444C, 37°C, pH 7.5, cosubstrate N-acetyl-alpha-D-mannosamine) [Kristiansson 2012]; 0.017 mM for ATP (mutant F444H, 37°C, pH 7.5, cosubstrate N-acetyl-alpha-D-mannosamine) [Kristiansson 2012]; 0.018 mM for ATP (mutant F444C, 37°C, pH 7.5, cosubstrate N-acetyl-alpha-D-glucosamine) [Kristiansson 2012]; 0.018 mM for ATP (wild-type, 37°C, pH 7.5, cosubstrate N-acetyl-alpha-D-galactosamine) [Kristiansson 2012]; 0.019 mM for ATP (mutant F444S, 37°C, pH 7.5, cosubstrate N-acetyl-alpha-D-galactosamine) [Kristiansson 2012]; 0.024 mM for ATP (mutant F444R, 37°C, pH 7.5, cosubstrate N-acetyl-alpha-D-mannosamine) [Kristiansson 2012]; 0.024 mM for ATP (mutant F444W, 37°C, pH 7.5, cosubstrate N-acetyl-alpha-D-galactosamine) [Kristiansson 2012]; 0.025 mM for ATP (mutant F444A, 37°C, pH 7.5, cosubstrate N-acetyl-alpha-D-glucosamine) [Kristiansson 2012]; 0.027 mM for ATP (mutant F444C, 37°C, pH 7.5, cosubstrate N-acetyl-alpha-D-galactosamine) [Kristiansson 2012]; 0.028 mM for ATP (mutant F444K, 37°C, pH 7.5, cosubstrate N-acetyl-alpha-D-mannosamine) [Kristiansson 2012]
KM in Homo sapiens: 0.032 mM for ATP (wild-type, 37°C, pH 7.5, cosubstrate N-acetyl-alpha-D-mannosamine) [Kristiansson 2012]; 0.039 mM for ATP (mutant F444A, 37°C, pH 7.5, cosubstrate N-acetyl-alpha-D-mannosamine) [Kristiansson 2012]; 0.051 mM for N-acetyl-alpha-D-glucosamine (wild-type, 37°C, pH 7.5) [Kristiansson 2012]; 0.12 mM for N-acetyl-alpha-D-glucosamine (mutant F444K, 37°C, pH 7.5) [Kristiansson 2012]; 0.12 mM for N-acetyl-alpha-D-glucosamine (mutant F444S, 37°C, pH 7.5) [Kristiansson 2012]; 0.13 mM for ATP (mutant F444S, 37°C, pH 7.5, cosubstrate N-acetyl-alpha-D-mannosamine) [Kristiansson 2012]; 0.17 mM for N-acetyl-alpha-D-galactosamine (mutant F444R, 37°C, pH 7.5) [Kristiansson 2012]; 0.22 mM for N-acetyl-alpha-D-glucosamine (mutant F444H, 37°C, pH 7.5) [Kristiansson 2012]; 0.24 mM for N-acetyl-alpha-D-galactosamine (mutant F444A, 37°C, pH 7.5) [Kristiansson 2012]; 0.25 mM for N-acetyl-alpha-D-mannosamine (mutant F444H, 37°C, pH 7.5) [Kristiansson 2012]; 0.27 mM for N-acetyl-alpha-D-galactosamine (mutant F444H, 37°C, pH 7.5) [Kristiansson 2012]; 0.28 mM for N-acetyl-alpha-D-glucosamine (mutant F444R, 37°C, pH 7.5) [Kristiansson 2012]; 0.33 mM for N-acetyl-alpha-D-galactosamine (wild-type, 37°C, pH 7.5) [Kristiansson 2012]; 0.34 mM for N-acetyl-alpha-D-galactosamine (mutant F444K, 37°C, pH 7.5) [Kristiansson 2012]; 0.37 mM for N-acetyl-alpha-D-glucosamine (mutant F444A, 37°C, pH 7.5) [Kristiansson 2012]; 0.39 mM for N-acetyl-alpha-D-glucosamine (mutant F444C, 37°C, pH 7.5) [Kristiansson 2012]; 0.47 mM for N-acetyl-alpha-D-mannosamine (mutant F444C, 37°C, pH 7.5) [Kristiansson 2012]; 0.56 mM for N-acetyl-alpha-D-galactosamine (mutant F444S, 37°C, pH 7.5) [Kristiansson 2012]; 0.65 mM for N-acetyl-alpha-D-mannosamine (mutant F444R, 37°C, pH 7.5) [Kristiansson 2012]; 0.69 mM for N-acetyl-alpha-D-galactosamine (mutant F444W, 37°C, pH 7.5) [Kristiansson 2012]; 0.79 mM for N-acetyl-alpha-D-mannosamine (wild-type, 37°C, pH 7.5) [Kristiansson 2012]; 0.93 mM for N-acetyl-alpha-D-mannosamine (mutant F444A, 37°C, pH 7.5) [Kristiansson 2012]; 0.95 mM for N-acetyl-alpha-D-galactosamine (mutant F444C, 37°C, pH 7.5) [Kristiansson 2012]; 0.95 mM for N-acetyl-alpha-D-mannosamine (mutant F444K, 37°C, pH 7.5) [Kristiansson 2012]; 4.1 mM for N-acetyl-alpha-D-mannosamine (mutant F444S, 37°C, pH 7.5) [Kristiansson 2012]
kcat in Homo sapiens: 2.5 s-1 for ATP (pH 7.0, 25°C) [Stockbridge 2009]; 2.5 s-1 for N-acetyl-D-galactosamine (pH 7.0, 25°C) [Stockbridge 2009]; 1 s-1 for ATP (recombinant enzyme) [Agnew 2009]; 1 s-1 for N-acetyl-D-galactosamine (recombinant enzyme) [Agnew 2009]; 1 s-1 for N-acetyl-alpha-D-galactosamine (pH 8.0, 37°C) [Agnew 2009]; 0.053 s-1 for N-acetyl-alpha-D-mannosamine (mutant F444H, 37°C, pH 7.5) [Kristiansson 2012]; 0.063 s-1 for N-acetyl-alpha-D-glucosamine (mutant F444S, 37°C, pH 7.5) [Kristiansson 2012]; 0.066 s-1 for N-acetyl-alpha-D-mannosamine (mutant F444C, 37°C, pH 7.5) [Kristiansson 2012]; 0.071 s-1 for N-acetyl-alpha-D-glucosamine (mutant F444R, 37°C, pH 7.5) [Kristiansson 2012]; 0.072 s-1 for N-acetyl-alpha-D-glucosamine (mutant F444H, 37°C, pH 7.5) [Kristiansson 2012]; 0.087 s-1 for N-acetyl-alpha-D-glucosamine (mutant F444C, 37°C, pH 7.5) [Kristiansson 2012]; 0.11 s-1 for N-acetyl-alpha-D-glucosamine (mutant F444A, 37°C, pH 7.5) [Kristiansson 2012]; 0.16 s-1 for N-acetyl-alpha-D-glucosamine (wild-type, 37°C, pH 7.5) [Kristiansson 2012]; 0.18 s-1 for N-acetyl-alpha-D-glucosamine (mutant F444K, 37°C, pH 7.5) [Kristiansson 2012]; 0.19 s-1 for N-acetyl-alpha-D-mannosamine (mutant F444R, 37°C, pH 7.5) [Kristiansson 2012]; 0.19 s-1 for N-acetyl-alpha-D-mannosamine (wild-type, 37°C, pH 7.5) [Kristiansson 2012]; 0.23 s-1 for N-acetyl-alpha-D-mannosamine (mutant F444A, 37°C, pH 7.5) [Kristiansson 2012]; 0.25 s-1 for N-acetyl-alpha-D-mannosamine (mutant F444K, 37°C, pH 7.5) [Kristiansson 2012]; 0.4 s-1 for N-acetyl-alpha-D-mannosamine (mutant F444S, 37°C, pH 7.5) [Kristiansson 2012]; 0.62 s-1 for N-acetyl-alpha-D-galactosamine (mutant F444W, 37°C, pH 7.5) [Kristiansson 2012]; 0.72 s-1 for N-acetyl-alpha-D-galactosamine (mutant F444R, 37°C, pH 7.5) [Kristiansson 2012]; 1 s-1 for N-acetyl-alpha-D-galactosamine (mutant F444K, 37°C, pH 7.5) [Kristiansson 2012]; 1.2 s-1 for N-acetyl-alpha-D-galactosamine (wild-type, 37°C, pH 7.5) [Kristiansson 2012]; 1.6 s-1 for N-acetyl-alpha-D-galactosamine (mutant F444H, 37°C, pH 7.5) [Kristiansson 2012]; 1.9 s-1 for N-acetyl-alpha-D-galactosamine (mutant F444A, 37°C, pH 7.5) [Kristiansson 2012]; 2.6 s-1 for N-acetyl-alpha-D-galactosamine (mutant F444C, 37°C, pH 7.5) [Kristiansson 2012]; 3.2 s-1 for N-acetyl-alpha-D-galactosamine (mutant F444S, 37°C, pH 7.5) [Kristiansson 2012]
Localisation in Homo sapiens: cytosol [Pastuszak 1996b]
Source tissue in Homo sapiens: kidney [Pastuszak 1996a, Pastuszak 1996b]
Variants in Homo sapiens: F444A (mutation in residue equivalent to residue Tyr379 of galactokinase, whose alteration dramatically enhances the substrate range of this enzyme. Mutation does not result in large changes to the specificity of the enzyme) [Kristiansson 2012]; F444C (mutation in residue equivalent to residue Tyr379 of galactokinase, whose alteration dramatically enhances the substrate range of this enzyme. Mutation does not result in large changes to the specificity of the enzyme but increases turnover rate with N-acetylgalactosamine) [Kristiansson 2012]; F444H (mutation in residue equivalent to residue Tyr379 of galactokinase, whose alteration dramatically enhances the substrate range of this enzyme. Mutation does not result in large changes to the specificity of the enzyme) [Kristiansson 2012]; F444K (mutation in residue equivalent to residue Tyr379 of galactokinase, whose alteration dramatically enhances the substrate range of this enzyme. Mutation does not result in large changes to the specificity of the enzyme) [Kristiansson 2012]; F444R (mutation in residue equivalent to residue Tyr379 of galactokinase, whose alteration dramatically enhances the substrate range of this enzyme. Mutation does not result in large changes to the specificity of the enzyme) [Kristiansson 2012]; F444S (mutation in residue equivalent to residue Tyr379 of galactokinase, whose alteration dramatically enhances the substrate range of this enzyme. Mutation does not result in large changes to the specificity of the enzyme but increases turnover rate with N-acetylgalactosamine) [Kristiansson 2012]; F444W (mutation in residue equivalent to residue Tyr379 of galactokinase, whose alteration dramatically enhances the substrate range of this enzyme. Mutation does not result in large changes to the specificity of the enzyme) [Kristiansson 2012]
Subunits in Homo sapiens: x * 57000, SDS-PAGE [Bourgeaux 2005]
Molecular weight in Homo sapiens: 57000 Da (x * 57000, SDS-PAGE) [Bourgeaux 2005]
pH optimum in Homo sapiens: 7 (assay at) [Stockbridge 2009]
pH range in Homo sapiens: 4.8-11 [Stockbridge 2009]; pH dependency of the reaction mechanism, overview [Agnew 2009]; 7-8 [Agnew 2009]
Temperature optimum in Homo sapiens: 25 °C (assay at) [Stockbridge 2009]
Storage in Homo sapiens: -20°C, 0.5 mg/ml in a buffered (pH 7.5) solution containing 30% glycerol, no loss of activity after one year [Bourgeaux 2005]
Crystal structure in Homo sapiens: hanging drop vapor diffusion method, structure auf enzyme solved in presence of Mn-5'-adenylyl-beta,gamma-imidodiphosphate and GalNAc or MgATP and GalNAc (which results in bound products in the active site) [Thoden 2005]
Cloning in Homo sapiens: expression in Saccharomyce cerevisiae [Pastuszak 1996b]; expression in Escherichia coli [Thoden 2005, Bourgeaux 2005, Agnew 2009, Kristiansson 2012]; GALK2, functional expression in Escherichia coli [Agnew 2009]
Purification in Homo sapiens: recombinant GALK2 from Escherichia coli [Agnew 2009]
Application in Homo sapiens: synthesis (synthesis of UDP-GalNAc with high yield from GalNAc, UTP and ATP using recombinant human GalNAc kinase GK2 and UDP-GalNAc pyrophosphorylase AGX1) [Bourgeaux 2005]
Names used in Homo sapiens: GALK2 [Pastuszak 1996a, Agnew 2009, Kristiansson 2012]; GalNAc kinase [Pastuszak 1996a, Pastuszak 1996b]; GK2 [Pastuszak 1996a]; N-acetylgalactosamine (GalNAc)-1-phosphate kinase [Pastuszak 1996a]; GalNAcK [Stockbridge 2009]; GALK2 belongs to the GHMP family of enzymes [Agnew 2009]

Protein in Sus scrofa: studied in [Pastuszak 1996a, Pastuszak 1996b]
Substrates and products in Sus scrofa: acetyl-phosphate + N-acetyl-alpha-D-galactosamine -> acetate + N-acetyl-alpha-D-galactosamine 1-phosphate (8% of the specific activity with ATP) [Pastuszak 1996a]; ATP + N-acetyl-alpha-D-galactosamine -> ADP + N-acetyl-alpha-D-galactosamine 1-phosphate [Pastuszak 1996a, Pastuszak 1996b]; ATP + N-acetyl-D-galactosamine -> ADP + N-acetyl-alpha-D-galactosamine 1-phosphate [Pastuszak 1996a]; ITP + N-acetyl-alpha-D-galactosamine -> IDP + N-acetyl-alpha-D-galactosamine 1-phosphate (9% of the specific activity with ATP) [Pastuszak 1996a]; phosphoenolpyruvate + N-acetyl-alpha-D-galactosamine -> pyruvate + N-acetyl-alpha-D-galactosamine 1-phosphate (11% of the specific activity with ATP) [Pastuszak 1996a]; ATP + D-galactose -> ADP + D-galactose 1-phosphate (phosphorylation of galactose at millimolar concentrations) [Pastuszak 1996b]
Metals and ions in Sus scrofa: Co2+ (divalent cation required, efficiency in descending order: Mg2+ > Mn2+ > Co2+, optimum Co2+ concentration is 10 mM, maximal activity is 50% of that with Mg2+) [Pastuszak 1996a]; Mg2+ (divalent cation required, efficiency in descending order: Mg2+ > Mn2+ > Co2+, optimum Mg2+ concentration is 5 mM) [Pastuszak 1996a]; Mn2+ (divalent cation required, efficiency in descending order: Mg2+ > Mn2+ > Co2+, optimum Mn2+ concentration is 2-8 mM, maximal activity is 50% of that with Mg2+) [Pastuszak 1996a]
KM in Sus scrofa: 0.063 mM for ATP [Pastuszak 1996a]; 0.14 mM for N-acetyl-D-galactosamine [Pastuszak 1996a]; 0.5 mM for D-galactose [Pastuszak 1996b]
Specific activity in Sus scrofa: 1.43 µmol/min/mg [Pastuszak 1996a]
Localisation in Sus scrofa: cytosol [Pastuszak 1996a, Pastuszak 1996b]
Source tissue in Sus scrofa: kidney (highest total and specific activity) [Pastuszak 1996a]; liver [Pastuszak 1996a]; lung [Pastuszak 1996a]; no activity in pancreas, brain, aorta, heart [Pastuszak 1996a]; spleen [Pastuszak 1996a]; kidney [Pastuszak 1996b]
Subunits in Sus scrofa: monomer (1 * 50000, SDS-PAGE) [Pastuszak 1996a]; x * 50000, SDS-PAGE [Pastuszak 1996b]
Molecular weight in Sus scrofa: 50000 Da (gel filtration) [Pastuszak 1996a]; 50000 Da (x * 50000, SDS-PAGE) [Pastuszak 1996b]
pH optimum in Sus scrofa: 8.5-9 [Pastuszak 1996a]
pH range in Sus scrofa: 6-10 (pH 6.0: about 45% of maximal activity, pH 10.0: about 35% of maximal activity) [Pastuszak 1996a]
Names used in Sus scrofa: GALK2 [Pastuszak 1996a]; GalNAc kinase [Pastuszak 1996a, Pastuszak 1996b]; GK2 [Pastuszak 1996a]; N-acetylgalactosamine (GalNAc)-1-phosphate kinase [Pastuszak 1996a]

Protein in Oryctolagus cuniculus: studied in [Pastuszak 1996a]
Substrates and products in Oryctolagus cuniculus: ATP + N-acetyl-alpha-D-galactosamine -> ADP + N-acetyl-alpha-D-galactosamine 1-phosphate [Pastuszak 1996a]
Source tissue in Oryctolagus cuniculus: kidney [Pastuszak 1996a]; liver [Pastuszak 1996a]
Names used in Oryctolagus cuniculus: GALK2 [Pastuszak 1996a]; GalNAc kinase [Pastuszak 1996a]; GK2 [Pastuszak 1996a]; N-acetylgalactosamine (GalNAc)-1-phosphate kinase [Pastuszak 1996a]

References:
[Pastuszak 1996a] Pastuszak, I.; Drake, R.; Elbein, A.D. Kidney N-acetylgalactosamine (GalNAc)-1-phosphate kinase, a new pathway of GalNAc activation (1996), J. Biol. Chem., 271, 20776-20782.
[Pastuszak 1996b] Pastuszak, I.; O'Donnell, J.; Elbein, A.D. Identification of the GalNAc kinase amino acid sequence (1996), J. Biol. Chem., 271, 23653-23656.
[Thoden 2005] Thoden, J.B.; Holden, H.M. The molecular architecture of human N-acetylgalactosamine kinase (2005), J. Biol. Chem., 280, 32784-32791.
[Bourgeaux 2005] Bourgeaux, V.; Piller, F.; Piller, V. Two-step enzymatic synthesis of UDP-N-acetylgalactosamine (2005), Bioorg. Med. Chem. Lett., 15, 5459-5462.
[Stockbridge 2009] Stockbridge, R.B.; Wolfenden, R. The intrinsic reactivity of ATP and the catalytic proficiencies of kinases acting on glucose, N-acetylgalactosamine, and homoserine: a thermodynamic analysis (2009), J. Biol. Chem., 284, 22747-22757.
[Agnew 2009] Agnew, A.; Timson, D. Mechanistic studies on human N-acetylgalactosamine kinase (2009), J. Enzyme Inhib. Med. Chem., 25, 370-376.
[Kristiansson 2012] Kristiansson, H.; Timson, D.J. N-acetylgalactosamine kinase: a naturally promiscuous small molecule kinase (2012), Appl. Biochem. Biotechnol., 166, 57-63.